Schematic diagram of the mechanism whereby miR-16 attenuation contributes to myocardial hypertrophy
Attenuation of microRNA-16 derepresses the cyclins D1, D2 and E1 to provoke cardiomyocyte hypertrophy. Shuai Huang, et al. J Cell Mol Med. 2015 Mar;19(3):608-619. PMC4369817, Fig 6

Schematic diagram of the mechanism whereby miR-16 attenuation contributes to myocardial hypertrophy. Activation of the STAT3/c-Myc signalling pathway negatively regulates miR-16 expression during cardiac hypertrophy. In addition, attenuation of miR-16 derepresses the cyclins D1, D2 and E1 and activates cyclin/Rb pathway to provoke cardiomyocyte hypertrophy.

Candidate Homo sapiens genes, from OCR of the figure and alias matching: STAT3, CCND1, CCNE1, CDK4
